TRNA-queuosine biosynthesis in Clostridium botulinum (strain Okra / Type B1)

Class: tRNA modification

Member: S-adenosylmethionine:tRNA ribosyltransferase-isomerase, gene queA (CLD_1471), UniProt B1IMF2, EC 2.4.99.17
  7-aminomethyl-7-carbaguanosine(34) in tRNA + S-adenosyl-L-methionine = epoxyqueuosine(34) in tRNA + adenine + L-methionine + 2 H(+) [RHEA:32155]
  Location: Cytoplasm
  Function: Transfers and isomerizes the ribose moiety from AdoMet to the 7-aminomethyl group of 7-deazaguanine (preQ1-tRNA) to give epoxyqueuosine (oQ-tRNA).
  Evidence for the pathway: by sequence model
Member: Queuine tRNA-ribosyltransferase, gene tgt (CLD_1472), UniProt B1IMF1, EC 2.4.2.29
  7-aminomethyl-7-carbaguanine + guanosine(34) in tRNA = 7-aminomethyl-7-carbaguanosine(34) in tRNA + guanine [RHEA:24104]
  Cofactors: Zn(2+)
  Evidence for the pathway: by sequence model
